RHEA:26253: isopimara-7,15-dienol + NADPH + O2 + H(+) = isopimara-7,15-dienal + NADP(+) + 2 H2O

Left side:
- isopimara-7,15-dienol: CHEBI:52484; formula C20H32O, charge 0; SMILES C=C[C@@]1(C)CC[C@H]2C(=CC[C@H]3[C@](C)(CO)CCC[C@]23C)C1
- NADPH [NADPH(4−)]: CHEBI:57783; formula C21H26N7O17P3, charge -4; SMILES NC(=O)C1=CN([C@@H]2O[C@H](COP(=O)([O-])OP(=O)([O-])OC[C@H]3O[C@@H](n4cnc5c(N)ncnc54)[C@H](OP(=O)([O-])[O-])[C@@H]3O)[C@@H](O)[C@H]2O)C=CC1
- O2 [dioxygen]: CHEBI:15379; formula O2, charge 0; SMILES O=O
- H(+) [hydron]: CHEBI:15378; formula H, charge 1; SMILES [H+]
Right side:
- isopimara-7,15-dienal: CHEBI:52485; formula C20H30O, charge 0; SMILES C=C[C@@]1(C)CC[C@H]2C(=CC[C@@H]3[C@]2(C)CCC[C@@]3(C)C=O)C1
- NADP(+) [NADP(3−)]: CHEBI:58349; formula C21H25N7O17P3, charge -3; SMILES NC(=O)c1ccc[n+]([C@@H]2O[C@H](COP(=O)([O-])OP(=O)([O-])OC[C@H]3O[C@@H](n4cnc5c(N)ncnc54)[C@H](OP(=O)([O-])[O-])[C@@H]3O)[C@@H](O)[C@H]2O)c1
- 2 x H2O [water]: CHEBI:15377; formula H2O, charge 0; SMILES O
Reaction SMILES (left to right): [H][C@@]12CC=C3C[C@@](C)(C=C)CC[C@]3([H])[C@@]1(C)CCC[C@@]2(C)CO.NC(=O)C1=CN([C@@H]2O[C@H](COP(=O)([O-])OP(=O)([O-])OC[C@H]3O[C@@H](N4C=NC5=C4N=CN=C5N)[C@H](OP(=O)([O-])[O-])[C@@H]3O)[C@@H](O)[C@H]2O)C=CC1.O=O.[H+]>>[H]C(=O)[C@]1(C)CCC[C@@]2(C)[C@@]1([H])CC=C1C[C@@](C)(C=C)CC[C@@]12[H].NC(=O)C1=CC=C[N+]([C@@H]2O[C@H](COP(=O)([O-])OP(=O)([O-])OC[C@H]3O[C@@H](N4C=NC5=C4N=CN=C5N)[C@H](OP(=O)([O-])[O-])[C@@H]3O)[C@@H](O)[C@H]2O)=C1.[H]O[H].[H]O[H]
Status: approved, chemically balanced.

Literature: PMID:15911762
